# Anidulafungin Action Pathway (SMP0125833, PW127402)

Organism: Homo sapiens
Category: Drug Action

## Description
Anidulafungin is a semi-synthetic echinocandin antifungal used in the treatment of several types of candida infections. It is known by the brand names Ecalta or Eraxis. It is a treatment for the fungal infections Candidemia and other forms of Candida infections (intra-abdominal abscess, and peritonitis), Aspergillus infections, and esophageal candidiasis. Also considered an alternative treatment for oropharyngeal canaidiasis.Anidulafungin is commonly used to treat fungal infections in the bloodstream, esophageal candidiasis, fungal peritonitis caused by Candida, intraabdominal abscesses, invasive aspergillosis, and oropharyngeal candidiasis. As an echinocandin antifungal, Anidulafungin inhibits glucan synthase, an enzyme present in fungal, but not mammalian cells. This prevents the synthesis of 1,3-β-D-glucan, an essential component of the fungal cell wall, which ultimately leads to osmotic instability and cell death.

## Compounds and other labels in the diagram
1,3-β-D-Glucan; ABC Transporter; Anidulafungin; Hydrogen Ion; Protein

## References
PMID 19724014, PMID 16960253, PMID 16990627, PMID 18473501, PMID 17316149, PMID 16117974, PMID 20606829, PMID 17044802, PMID 16779750, PMID 19113794, PMID 19877740, PMID 29126136